RPS9: pathway-derived functional interactions
Reactome functional interaction network. Organism: Homo sapiens.

RPS9 acts on [activation, same complex, shared input] BMS1, DCAF13, DDX47, DDX49, DDX52, DHX37, EMG1, FBL, IMP3, IMP4, KRR1, MPHOSPH10, NOC4L, NOP14, NOP56, NOP58, PDCD11, PWP2, RCL1, RRP9, SNU13, TBL3, UTP11, UTP14A, UTP20, UTP25, UTP3, UTP6, WDR3, WDR36, WDR46.
RPS9 acts on [catalysis, same complex, shared input] EEF1A1, EIF2S1, EIF2S2, EIF2S3.
RPS9 acts on and is acted on by [activation, same complex, shared input] NOL6, RRP36, RRP7A, UTP18.
RPS9 acts on and is acted on by [catalysis, same complex, same reaction, shared input] RPS11, RPS13, RPS15A, RPS16, RPS23, RPS24, RPS27, RPS28, RPS3A, RPS5, RPS8.
RPS9 acts on and is acted on by [catalysis, same complex, shared input] FAU, RPL10, RPL10A, RPL11, RPL12, RPL13, RPL13A, RPL14, RPL15, RPL17, RPL18, RPL18A, RPL19, RPL21, RPL22, RPL23, RPL23A, RPL24, RPL26, RPL27, RPL27A, RPL28, RPL29, RPL3, RPL30, RPL31, RPL32, RPL34, RPL35, RPL35A, RPL36, RPL36A, RPL37, RPL37A, RPL38, RPL39, RPL4, RPL41, RPL5, RPL6, RPL7, RPL7A, RPL8, RPL9, RPLP0, RPLP1, RPLP2, RPS10, RPS12, RPS14, RPS15, RPS17, RPS18, RPS19, RPS2, RPS20, RPS21, RPS25, RPS26, RPS27A, RPS29, RPS3, RPS4X, RPS4Y1, RPS6, RPS7, RPSA, UBA52.
RPS9 is acted on by [activation, catalysis] EXOSC10, EXOSC5, MTREX, XRN2.
RPS9 is acted on by [activation, same complex, shared input] CSNK1D, CSNK1E, HEATR1, NOL11, UTP15, UTP4, WDR43, WDR75.
RPS9 is acted on by [activation, shared input] EIF5.
RPS9 is acted on by [activation] BOP1, BUD23, DNAJC3, GRSF1, NCL, NOL12, RBM28, RRP1.
RPS9 is acted on by [catalysis, same complex, shared input] NOB1, SECISBP2.
RPS9 is acted on by [catalysis] C1D, EXOSC1, EXOSC2, EXOSC3, EXOSC4, EXOSC6, EXOSC7, EXOSC8, EXOSC9, MPHOSPH6, SEC11A, SEC11C, SPCS1, SPCS2, SPCS3.
RPS9 is acted on by [expression control] SMARCA4, STAT1.
RPS9 is functionally linked, without direction, to [same complex, shared input] CASC3, DDOST, EEFSEC, EIF1AX, EIF3A, EIF3B, EIF3C, EIF3D, EIF3E, EIF3F, EIF3G, EIF3H, EIF3I, EIF3J, EIF3K, EIF3L, EIF3M, EIF4A1, EIF4A2, EIF4A3, EIF4B, EIF4E, EIF4G1, EIF4H, EIF5B, ETF1, FCF1, GSPT1, GSPT2, IMPACT, MAGOH, MAGOHB, NCBP1, NCBP2, PABPC1, PPP2CA, PPP2R1A, PPP2R2A, RBM8A, RNPS1, RPN1, RPN2, SEC61B, SEC61G, SMG1, SMG5, SMG6, SMG7, SMG8, SMG9, SRP14, SRP19, SRP54, SRP68, SRP72, SRP9, SRPRA, SRPRB, SSR1, SSR2, SSR3, SSR4, TRAM1, UPF1, UPF2, UPF3A, UPF3B.
RPS9 is functionally linked, without direction, to [same complex] BYSL, EIF2AK4, GCN1, LTV1, PNO1, RIOK1, RIOK2, RPP14, RPP21, RPP25, RPP30, RPP38, RPP40, TSR1.
RPS9 is functionally linked, without direction, to [same reaction] FTSJ3, NIP7, RPS27L.
RPS9 is functionally linked, without direction, to [shared input] DCP1A, EEF2, PNRC2, RIOK3.